A human gene variant entry

Variations
mutations; OmimVar: 600111

Networks
Neuroactive ligand signaling (nt06544)

Diseases
Episodic ataxias (H00749)

This variant is SLC1A3 mutation.
KEGG variant 6507v1, Homo sapiens
Type: Loss of function
Gene: SLC1A3  solute carrier family 1 member 3

References
de Vries B et al. Episodic ataxia associated with EAAT1 mutation C186S affecting glutamate reuptake. Arch Neurol 66:97-101 (2009) doi:10.1001/archneurol.2008.535
